Relations of Homo sapiens TMEM14DP in Comparative Toxicogenomics Database, through Pathway Commons

TMEM14DP is affected by chloropicrin [PMID 26352163].